Fenretinide (part 2 of 2)
Mus musculus, Comparative Toxicogenomics Database, MeSH D017313

- Ttc36, Ttc39a, Ttc9, Ttll3, Tuba1c, Tuba4a, Tuba8, Tubb4a, Tubb2b, Tuft1, Tusc3, Twsg1, Txnl1, Tyms, U2af1, Ubd, Ube2c, Ube2z, Ubxn10, Ubxn11, Uck1, Ugt2b5, UGT2B7, Ulk4, Unc119b, Unc13b, Unc5b, Unc5cl, Upf3b, Upp1, Uqcr10, Ush1c, Usp11, Usp3, Usp4, Usp40, Usp47, Usp53, Usp6nl, Usp7, Vash1, Vasp, Vbp1, Vcam1, Vcp, Vdr, Vegfa, Vegfc, Vezf1, Vgll4, Vil1, Vopp1, Vps37d, Vsig10, Vstm4, Vwa1, Vwce, Wars1, Wdcp, Wdr38, Wdr43, Wdr54, Wdr75, Wdr90, Wdr95, Wee1, Wfdc15b, Wfdc2, Wipf3, Wnk2, Wnk4, Wnt4, Wrap73, Wsb2, Wt1, Wtip, Wwc1, Wwp2, Xrcc3, Xrcc5, Xylb, Ybx2, Yes1, Yme1l1, Chchd2l2, Zbp1, Zbtb18, Zc2hc1c, Zc3h12a, Zcchc3, Zdhhc20, Zfand4, Zfp185, Zfp36, Zfp36l1, Zfp41, Zfp52, Zfp809, Zfpm1, Zkscan3, Zmat3, Zmym4, Zmynd8, Zfp146, ZNF23, ZNF236, Zfp647, Zfp281, Zfp319, ZNF35, ZNF362, Zfp385b, Zfp451, Zfp462, ZNF483, Zfp521, Zfp574, ZNF606, Zfp608, ZNF644, Zfp655, Zfp664, Zfp692, Zfp697, Zfp704, Zfp750, Zfp787, Zfp827, Znrf1, Zranb3, Zrsr2, Zswim5 (PMID 28973697)
- Ahrr, Cxcl2, Cxcl5, Ifi204, Iigp1, Il6, Plagl1, Rad9a (PMID 16467112)

Fenretinide results in decreased expression of mRNA:
- A4gnt, Abat, Abca9, Abcc5, Abcd2, Abcg4, Abhd5, Abi3bp, Acaa1a, Acacb, Acad11, Acads, Accsl, Ace, Acer2, Ackr1, Ackr2, Ackr4, Aco1, Acot6, Acp1, Acp5, Acsm5, Acta2, Actl7b, Actr3b, Acvr1, Acvr1c, Adam12, Adam23, Adamts10, Adamts12, Adamts16, Adamts2, Adamts5, Adamtsl3, Adamtsl4, Adamtsl5, Adap2, Adcy5, Adcy7, Adcyap1r1, Adhfe1, Adissp, Adk, Adpgk, Adrb3, Afap1, Agfg2, Agmo, Agpat4, Agtpbp1, Ahcyl2, Ahnak, Ahnak2, Aida, Aifm2, Ak4, Akap17b, Akap4, Akirin1, Akr1b1, Akr1c13, Akr1c14, AKR1C3, Akt1s1, Alas2, Alcam, Aldh18a1, Aldh1a7, Aldh1l1, Aldh3b1, Aldh5a1, Alg14, Alox5ap, Amer1, Amhr2, Amotl2, AMY2A, Angpt1, Angptl1, Angptl2, Angptl3, Ank2, Ankef1, Ankrd27, Ankrd40, Ano10, Antxr1, Antxr2, Anxa1, Anxa2, Anxa6, Anxa8, Aoc3, Ap2a2, Ap3m2, Ap4m1, Apbb1, Apcdd1, Aph1b, Apmap, Apol6, Apol7e, Aqp3, Aqp5, Aqp7, Aqp8, Arfgap2, Arhgap11a, Arhgap20, Arhgap21, Arhgap24, Arhgap44, Arhgap45, Arhgap5, Arhgef10, Arhgef28, Arhgef4, Arid1b, Arl4a, Arl8b, Armc8, Armcx1, Arrb1, Arsi, Art3, Arx, Arxes2, Asah2, Ascc2, Asf1b, Asph, Aspn, Atg7, Atl2, Atosa, Atp10a, Atp1a2, Atp1a4, Atp2a3, Atp6v0a1, Atp6v0e2, Atp8b2, Atp9a, Atxn10, Atxn3, Atxn7l1, Auh, Aurka (PMID 28973697)
- Axin2, B3galt2, B3glct, B3gnt8, B3gnt9, B4galt2, B4galt6, Baat, Bcap31, Bcat1, Bcat2, Bche, Bckdhb, Bcl2, Bcl2l10, Bcl2l13, Bcl9, Bco1, Bco2, Bcorl1, Bgn, Bicd2, Blmh, Blnk, Bltp3a, Bmp1, Bmp2k, Bmper, Bmpr1a, Bmyc, Bnc1, Bnc2, Bpgm, Brdt, Brip1os, Btc, Btd, Btnl2, Btnl9, Bzw2, C19ORF12, C1ORF116, C1ORF216, C1qtnf1, C1qtnf7, C1s1, C2, C2cd5, C2ORF69, C3ar1, C4ORF46, C6, C78513, C8b, Ca1, Ca4, Ca5b, Cables1, Cachd1, Cacng6, Cadm2, Cadm3, Calcb, Calcrl, Cald1, Calm1, Calml4, Camk1, Camk2n2, Camkmt, Camsap2, Camsap3, Capg, Casp1, Cass4, Cast, Castor2, Cav2, Cavin1, Cavin3, Cblb, Cbr2, Cbx4, Cbx8, Ccdc117, Ccdc125, Ccdc166, Ccdc174, Ccdc25, Ccdc3, Ccdc34, Ccdc69, Ccdc71l, Ccdc80, Ccl17, Ccl4, Ccl8, Ccn3, Ccn5, Ccnc, Ccnd2, Ccng2, Ccnh, Ccr2, Ccr5, Ccser2, Cd163, Cd1d1, Cd209b, Cd209d, Cd209f, Cd209g, Cd22, Cd248, Cd300lg, Cd302, Cd36, Cd37, Cd3d, Cd55, Cd59a, Cd79a, Cd83, Cd84, Cd99l2, Cdadc1, Cdc25b, Cdc42ep1, Cdc42ep4, Cdc73, Cdca7l, Cdh13, Cdk14, Cdk3, Cdk7, Cdkl2, Cdkn2b, Cdr2, Cdsn, Cdyl2, Cebpg, Cecr2, Celf2, Cenpc1, Cenpf, Cenpv, Cep15, Cep192, Cep41, Cep57l1 (PMID 28973697)
- Cep70, Cercam, Cers4, Cers5, Ces1g, Ces1f, Ces4a, Cfb, Chid1, Chml, Chn2, Chpf, Chpf2, Chpt1, Chrdl1, Chst1, Chst12, Chst14, Cib2, Ciita, Cilp, Cisd1, Cited2, Cks1b, Cldn15, Clec10a, Clec3b, Clec4a2, Clec4a3, Clic4, Clmn, Clmp, Clpb, Clta, Clvs1, Clxn, Clybl, Cma1, Cmah, Cnnm2, Cnnm3, Cnp, Cntn2, Cobl, Cog4, Col12a1, Col14a1, Col15a1, Col16a1, Col18a1, Col1a1, Col1a2, Col3a1, Col4a4, Col4a5, Col4a6, Col5a1, Col5a2, Col5a3, Col6a1, Col6a2, Col6a3, Col8a1, Colec12, Commd10, Copb2, Copg1, Coq3, Coro2b, Coro6, Cox15, Cpa3, Cpeb2, Cphx1, Cpne8, Cpq, Cpt1a, Cpxm2, Crip1, Crlf1, Crot, Crppa, Crtac1, Crtap, Cry2, Cryaa, Cryab, Crybg1, Csad, Csf1r, Csf2ra, Csf2rb, Cspg5, Ctcflos, Ctdspl, Cth, Ctnnal1, Ctsc, Ctsf, Ctss, Ctsw, Cul3, Cxcl12, Cxcl17, Cxcl9, Cxcr3, Cxcr4, CXORF65, Cyld, Cyp1a1, Cyp20a1, Cyp2r1, Cyp2s1, Cyp4v3, Cyp51, Cyp8b1, Cyrib, Cystm1, Cytl1, Czib, D2hgdh, Daam1, Daglb, Dbt, Dcaf5, Dcbld2, Dck, Dclk1, Dclk3, Dcst1, Dctn4, Dctn6, Ddah1, Ddhd2, Ddr1, Ddx5, Decr1, Defa29, Defa-rs2, Degs1, Dennd1a, Dennd2a, Dennd2d, Denr, Depp1, Deptor, Derl1, Dgat1, Dgat2, Dgkd (PMID 28973697)
- Dgke, Dhcr24, Dhrs7b, Dhtkd1, Dhx32, Diaph2, Dipk1b, Disp1, Dlc1, Dleu2, Dmrt2, Dmtn, Dmxl1, Dnajb14, Dnajc6, Dnase1l1, Dnm1, Dnmt3a, Dnmt3l, Dock11, Dock5, Dock7, Dock9, Dok2, Dok7, Dpp4, Dpp7, Dpt, Dse, Dsel, Dst, Dtx2, Dusp10, Dusp19, Dusp26, Dusp8, Dzip3, E2f1, Ear2, Ear3, Ebf1, Ebf2, Ecm1, Ecrg4, Edem1, Eef2k, Eeig2, Eepd1, Efhd1, Efna5, Efs, Egfr, Egln3, Ehd2, Ehd3, Eid1, Eif1ax, Eif2ak1, Eif4e2, Eif4ebp1, Elac1, Ell2, Elmod2, Eln, Elovl1, Emc9, Emilin2, Emp3, Endod1, Enho, Enoph1, Enpp2, Entpd7, Epcam, Ephb2, Erc1, Erich6b, Erp44, Esyt1, Etaa1, Evi2a, Exd1, Exog, Ext1, Extl2, F10, F13a1, F8, Faah, Fabp4, Fads3, Fah, Fam114a1, Fam117b, Fam13c, Fam149a, Fam174b, Fam178b, Fam20c, Fam241a, Fam3c, Far1, Farp1, Fbln2, Fbn1, Fbxo22, Fbxo45, Fcgr2b, Fcrl2, Ffar2, Fgd3, Fgf1, Fgf10, Fgf11, Fgf13, Fgf2, Fgfr1, Fgfrl1, Fhit, Fhl1, Fibin, Fign, Fip1l1, Fitm2, Fkbp11, Fkbp14, Flot1, Flrt2, Fmo5, Fmod, Fmr1, Fn1, Fnbp1, Fndc1, Focad, Folh1, Folr2, Fosl2, Foxo1, Fpr1, Fras1, Frmd6, Fry, Fsd2, Fstl1, Fstl3, Fxyd2, Fxyd3, Fzd2, Fzd4 (PMID 28973697)
- Gabbr1, Gale, Galns, Galnt16, Galnt2, Galnt4, Gamt, Gas7, Gatb, Gbp2, Gbp3, Gbp6, Gca, Gch1, Get1, Gfra2, Ggcx, Ghr, Gid4, Gins2, Gjc1, Gk5, Glb1l2, Glcci1, Glt8d2, Gltp, Gm2a, Gnai1, Gnaq, Gnb4, Gnb5, Gng3, Gnptab, Golga7b, Golim4, Golm1, Golt1b, Gpam, Gpc1, Gpc4, Gphn, Gpm6a, Gpm6b, Gpr137b, Gpr137b-ps, Gpr153, Gpr155, Gpr160, Ackr5, Gpr183, Gpr27, Gpr35, Gpr68, Gprc5c, Gpsm2, Gpt, Gpt2, Gpx7, Gramd2b, Grb14, Grhl1, Grin2b, Grk5, Gsdme, Gsk3b, Gtf2a1, Gtf2h5, Gucy1a1, Gulp1, Gusb, Gypc, H1f2, H2BC10, H2bc7, H3c15, H3c3, H3c8, H4c9, H6pd, Hacd4, Hacl1, Hal, Hapln2, Has1, Hbb-b2, Hcar1, Hdhd3, Heatr5b, Hebp1, Heph, Hephl1, Herc3, Herc6, Hfe, Hgf, Hibch, Hif3a, Higd1a, Hip1, Hipk2, HIST1H2BO, Hivep3, HLA-A, HLA-DMA, HLA-DMB, HLA-DQB1, Hltf, Hmga2-ps1, Hmgn2, Hmgn3, Hnmt, Hoxc5, Hoxc6, Hoxd3os1, Hoxd8, Hoxd9, Hpgd, Hps5, Hpse, Hr, Hrct1, Hsd11b1, Hsd17b14, Hsd17b4, Hsd17b6, Hsd17b7, Hsdl2, Hspa12a, Hspa4l, Hspa5, Htra1, Htra3, Hvcn1, Hycc2, Hykk, Iah1, Icos, Idh3a, Idi1, Ifi204, Ifit2, Ifit3, Ifnar2, Ifngr1, Ift22, Ift27, Igf1, Igf2, Igf2bp2, Igfals (PMID 28973697)
- Igfbp5, Ighm, Igk, Iglc2, Iglv1, Ikbip, Ikzf1, Il10ra, Il16, Il18, Il18rap, Il1b, Il1rap, Il1rl1, Il34, Ildr2, Immp2l, Inpp5d, Ins1, Insig2, Insl6, Iqgap2, Iqsec2, Irag2, Irs3, Irx3, Isg20, Islr, Isoc1, Itfg1, Itga4, Itga8, Itgb1bp1, Itgb3, Itgb5, Itih5, Ivd, Jade2, Jag1, Jam2, Jazf1, Jpt1, Jpt2, Kank2, Kank3, Kat2b, Katnal1, Kcnh2, Kcnj15, Kcnk13, Kcnk2, Kcns1, Kcns3, Kctd12, Kctd3, Kdelr3, Kdsr, KIAA0040, KIAA0408, Kif2a, Kif5b, Klb, Klc1, Klf15, Klhdc8b, Klhl13, Klhl2, Klhl24, Klhl29, Klhl42, Klhl5, Klhl8, Kmt5b, Kpna4, Kpnb1, Krt31, Krt7, Krt79, Krt80, Krtap5-4, Kyat3, L1cam, L3mbtl3, Lactb2, Lag3, Lama2, Lama3, Lamb1, Lamb2, Lamc1, Laptm4b, Laptm5, Large1, Lasp1, Lats2, Lbp, Ldaf1, Ldah, Ldlr, Lect2, Lep, Letm2, Lfng, Lgals12, Lgals2, Lgals3, Lgals7, Lgi2, Lgi4, Lgmn, Lgr4, Lhfpl2, Lhx4, Lin52, Lix1, Lman2l, Lmna, Lmo1, Loxl1, Lpgat1, Lratd2, Lrig1, Lrmda, Lrp11, Lrpap1, Lrrc1, Lrrc17, Lrrc3, Lrrc39, Lrrc4c, Lrrc58, Lrrc8d, Lrrfip2, Lrrn4, Lsm12, Lsp1, Lss, Ltbp4, Lum, Ly6a, Ly6g6c, Ly6h, Lynx1, Lyst, Lyve1, Lyz1, Mab21l2, Maf, Maged1, Maged2 (PMID 28973697)
- Man2b1, Maob, Map7, Map9, Mapk6, Mapre1, Mapre2, Marchf2, Marchf3, Marveld1, Masp1, Matn2, Mblac2, Mbp, Mc5r, Mccc1, Mcm3ap, Mcm6, Mcph1, Mcpt4, Mcub, Mdfic, Me2, Mecr, Med12l, Med16, Med28, Meg3, Megf9, Meis1, Mest, Metrn, Mettl24, Mfap4, Mfap5, Mfng, Mfsd12, Mfsd8, Slc67a2, Miat, Micall1, Mid1ip1, Mir99ahg, Mis18a, Mitf, Mlec, Mllt3, Mmd, Mme, Mmp19, Mob3a, Mocs1, Mogat1, Mogat2, Morc4, Morf4l2, Mospd1, Mpdz, Mpp1, Mpp7, Mrc1, Mrgprf, Mroh2a, Mrpl35, Mrps6, Ms4a1, MS4A6A, Ms4a7, Msln, Msmo1, Msr1, Mst1r, Mtap, Mtarc1, Mtcl2, Mterf2, Mthfd1, Mthfd2, Mturn, Muc16, Muc5b, Mutyh, Mvd, Mvk, Mxra8, Mycbp2, Mycl, Myl4, Myo1c, Myo1g, Myo5a, Myof, Myorg, Myrf, Myrip, Naaa, Nabp1, Naglu, Nags, Naip1, Nans, Nap1l1, Narf, Nav1, Nav3, Ncan, Ncf1, Ncoa1, Ncor1, Ndn, Ndrg1, Ndrg2, Ndrg4, Ndufab1, Nedd4l, Negr1, Net1, Neurl1b, Nfatc2, Nfatc3, Nfe2l1, Nfib, Nfix, Nid1, Nid2, Nipa1, Nkain1, Nkain4, Nln, Nlrx1, Nme4, Nme7, Nmral1, Nol3, Nol7, Nol8, Nova1, Npc2, Npdc1, Npl, Npr2, Npr3, Nptn, Nqo2, Nr1d1, Nr2c2ap, Nr3c1, Nrip2, Nrm, Nrros (PMID 28973697)
- Nsd1, Nsd2, Nt5c, Nt5dc2, Nt5e, Ntm, Ntrk2, Ntsr2, Nuak1, Nucb2, Nucks1, Nudt13, Nudt15, Nupr1, Nwd1, Oas2, Ocln, Olfm1, Olfml1, Ophn1, Opn3, Oprm1, Or51e2, Or5g25, Orc2, Orm1, Osbpl11, Osbpl1a, Osgep, Osgin2, Otulinl, Oxct1, Oxtr, P2rx6, P2ry1, P2ry13, P3h1, P4hb, Pacs2, Pag1, Palld, Palmd, Pank3, Paqr3, Paqr4, Paqr7, Pard3b, Pard6b, Parp3, Parp6, Parp9, Parva, Pbld1, Pcbd1, Pcbp3, Pcdh18, Pcdh7, Pced1a, Pclo, Pcmt1, Pcnx1, Pcolce, Pcolce2, Pcsk5, Pcsk6, Pde1a, Pde3b, Pde4dip, Pde7a, Pdgfc, Pdk3, Pdlim2, Pdzd2, Pdzd9, Peds1, Per2, Per3, Perp, Pex13, Pex19, Pf4, Pfkfb1, Pgm1, Phactr2, Phf11, Phf20l1, Phgdh, Phka2, Phldb1, Phtf1, Phtf2, Pi16, Pid1, Piezo2, Pigk, Pigs, Pigt, Pik3ip1, Pik3r1, Pik3r6, Pikfyve, Pip4k2a, Pira4, Pja1, Pja2, Pkd2l2, Pkmyt1, Pkp2, Pkp4, Pla2g2e, Plagl1, Plbd2, Plcb1, Plcd1, Plce1, Plk4, Plod3, Plpp2, Plpp5, Plscr2, Plscr4, Pltp, Plvap, Plxna1, Plxna3, Plxnc1, Pmp22, Pnpla2, Pnpla3, Pnpla7, Pnpla8, Podn, Pofut1, Pofut3, Pofut4, Poglut3, Pole, Pole4, Poln, Polr3g, Pomgnt2, Pomk, Pon2, Pon3, Ppa1, Pparg, Ppih, Ppl, Ppm1a, Ppm1k (PMID 28973697)
- Ppp1r1a, Ppp1r35, Ppp1r3e, Ppp1r9a, Ppp2r5c, Ppp3cc, Ppp6r2, Prdx4, Prelid1, Prelp, Prim2, Prkca, Prkcz, Prkd1, Proca1, Prps1, Prr16, Prr32, Prrc1, Prrg1, Prrg3, Prrt4, Prrx1, Prss23, Prss55, Prtg, Prune2, Prxl2a, Prxl2b, Psd3, Psen2, Psph, Ptch1, Ptch2, Ptdss2, Pten, Tep1, Ptges3l, Ptgfrn, Ptgr1, Ptgr2, Ptp4a1, Ptpn13, Ptpn4, Ptprd, Ptprg, Ptpro, Pxdc1, Pxdn, Pxylp1, Pygb, Qars1, Qpct, Qpctl, Rab11fip5, Rab27a, Rab32, Rab38, Rab7b, Rabgap1l, Rad50, Rai2, Ralgps2, Ran, Ranbp9, Rarres2, Rasa3, Rasa4, Rasgrf2, Rasgrp2, Rasgrp4, Rassf4, Rassf7, Rassf8, Rbm28, Rbms2, Rbms3, Rbp4, Rbp7, Rcan3, Rcbtb2, Rcn1, Rcn2, Rcn3, Rdh10, Rdx, Reck, Recql, Reep1, Reep4, Reep5, Reep6, Rel, Reps2, Ret, Retsat, Rexo5, Rfx2, Rfxap, Rgs10, Rgs19, Rgs4, Rgs7bp, Rhbdl3, Rhof, Rhou, Rhox2a, Rhpn2, Ric1, Rmi2, Rnasel, Rnf11, Rnf141, Rnf19b, Rnf217, Rnf225, Rnls, Rock2, Rp2, Rpap2, Rpe, Rpia, Rpl15, Rpl22l1, Rpl39, Rprml, Rps6ka3, Rps6ka5, Rps6kb1, Rrbp1, Rspo1, Rsrc1, Rtl8c, Rtn4rl1, Rtp3, Rundc3b, Rxra, S100a1, S100a10, S100a11, S100a4, Sall3, Samhd1, Sanbr, Sardh, Sash3, Sav1, Sbno2, Sc5d, Scaf11, Scfd1 (PMID 28973697)
- Scg3, Scn5a, Scn7a, Scoc, Scrn1, Scrn3, Scrt2, Sctr, Sdc2, Sdf2l1, Sdk2, Sdr42e1, Sec14l3, Sec16b, Sec22c, Sec23a, Sec61a2, Sema3c, Sema5a, Sema6a, Sema6d, Septin7, Septin8, Serpina11, SERPINA3, Serpinb6a, Serpinb6e, Serpinb8, Serpinf1, Serpinh1, Sesn1, Sesn3, Sestd1, Setd7, Sez6, Sfrp1, Sfrp2, Sfrp5, Sfxn3, Sfxn4, Sgcb, Sgcd, Sgce, Sgcg, Sgpp1, Sgsh, Sh2b2, Sh3bgrl, Sh3bp1, Sh3d19, Mnmip1, Sh3glb1, Sh3kbp1, Sh3pxd2a, Shf, Sigmar1, Sik2, Sirpa, Six1, Ski, Sla, Slamf1, Slc13a3, Slc13a4, Slc16a12, Slc16a7, Slc16a9, Slc18b1, Slc1a1, Slc1a3, Slc1a4, Slc22a23, Slc24a3, Slc25a10, Slc25a15, Slc25a23, Slc25a24, Slc25a25, Slc25a26, Slc25a29, Slc25a35, Slc27a1, Slc28a2, Slc2a10, Slc2a12, Slc2a13, Slc30a10, Slc30a2, Slc35a2, Slc35e4, Slc35g1, Slc38a5, Slc43a1, Slc44a2, Slc45a2, Slc45a4, Slc48a1, Slc5a3, Slc5a6, Slc66a3, Slc6a13, Slc6a4, Slc7a10, Slc7a6, Slc7a8, Slc9a9, Slco2b1, Slco3a1, Slf1, Slfn5, Slit2, Slitrk2, Slpi, Smc4, Smim1, Smim10l1, Smo, Smoc1, Smpd3, Snca, Sncg, Snhg10, Snhg11, Snrk, Snta1, Sntb1, Sntb2, Sntg2, Snurf, Snx10, Snx20, Snx24, Snx7, Soat2, Socs2, Sod3, Sorbs1, Sort1, Sowahc, Sox6os, Sp2, Spaar, Spaca1, Sparc, Spem1, Spmap2, Spout1, Spred1, Spsb4, Sptbn1 (PMID 28973697)
- Sqle, Srpk2, Srpk3, Srpx, Srpx2, Sspn, St3gal1, St3gal4, St6galnac2, St6galnac5, Stat1, Stau2, Stbd1, Stc2, Steap3, Stk39, Stoml1, Stra8, Strn, Stx17, Stx1b, Stx2, Stxbp3, Stxbp6, Styx, Sucnr1, Sufu, Sulf1, Sulf2, Surf4, Susd3, Svip, Syap1, Syde2, Syk, Syn1, Syn2, Syne3, Synpo2, Syp, Syt12, Syt7, Sytl4, Taf9b, Tank, Taok1, Tax1bp1, Tbc1d10c, Tbc1d14, Tbc1d4, Tbcd, Tbl1xr1, Tbl2, Tcaf1, Tceal8, Tcf7l2, Tdh, Tdrd7, Tdrp, Tead1, Tenm4, Tent5a, Tent5c, Tesk2, Tfpi, Tgfb3, Tgfbi, Tgfbr3, Thbd, Thbs1, Thbs2, Thbs3, Themis2, Thrb, Thsd7a, Thy1, Tiam1, Timp2, Timp4, Tlcd2, Tle1, Tln1, Tln2, Tlr4, Tlx2, Tm6sf1, Tm9sf2, Tmcc1, Tmcc3, Tmed10, Tmed3, Tmed5, Tmeff1, Tmem106a, Tmem107, Tmem120b, Tmem134, Tmem135, Tmem140, Tmem14a, Tmem158, Tmem167, Tmem177, Tmem182, Tmem209, Tmem237, Tmem254, Tmem263, Tmem268, Tmem278, Tmem41b, Tmem43, Tmem45a, Tmem45b, Tmem98, Tmlhe, Tmsb4x, Tmt1a3, Tmtc1, Tmtc4, Tnfaip8l2, Tnfrsf25, Tnfsf10, Tnks, Tns3, Tor3a, Trp53i13, Trp53inp2, Tpi1, Tppp3, Tpr, Tpsab1, Trabd2b, Trap1, Trappc9, Trarg1, Trav9d-3, Trim29, Trim35, Trim44, Trio, Trit1, Trnp1, Trpc4, Trps1, Trpv1, Trpv2, Trub2, Tsc22d2, Tsc22d3 (PMID 28973697)
- Tsc22d4, Tshr, Tspan12, Tspan17, Tspan5, Tspan8, Tspo, Tsr2, Tst, Tstd3, Ttc13, Ttc39c, Ttc7b, Ttc8, Ttll1, Ttll11, Ttpal, Tuba1a, TUBA3E, Tubb2a, Tubb4b, Tuft1, Twist1, Txlng, Txnip, Txnrd2, Txnrd3, Uap1, Uba3, Ubap2, Ube2c, Ube2h, Ube2l6, Ube2w, Ucp2, Ucp3, Ulk2, Unc119, Unc5a, Ung, Upk1b, Uqcc5, Uros, Usp15, Usp46, Utrn, Uxs1, Vasn, Vat1l, Vax1, Vcan, Vegfa, Vegfb, Vegfd, Vgll3, Vhl, Vim, Vldlr, Vma21, Vmn1r51, Vnn1, Vnn3, Vps37a, Vrk2, Vsig4, Vsir, Vtn, Wasf1, Wdpcp, Wdsub1, Wfdc12, Wfdc21, Wipf1, Wipf3, Wipi1, Wnt5a, Wnt9a, Wwox, Wwp1, Xbp1, Xdh, Xkr8, Xpr1, Yipf4, Ywhab, Ywhae, Zbtb14, Zbtb16, Zbtb46, Zbtb8a, Zc2hc1a, Zc4h2, Zcchc24, Zdhhc2, Zdhhc9, Zeb2, Zfand2a, Zfand3, Zfp14, Zfp185, Zfp946, Zfx, Zkscan4, Zfp385a, Znf41-ps, ZNF442, ZNF444, ZNF449, Zfp518b, Zfp655, Zfp697, Zfp703, Znrf2 (PMID 28973697)
- Actn3, Atf6b, Calm4, Cebpa, Ctbp2, Dedd, Eef1a2, Fzd1, Gstm5, Gstt1, Hras, Il1a, Krt16, Krt17, Krt6b, Mgst3, Nbl1, Nfatc1, Notch3, Prm1, Pygm, Rras, Septin5, Sox18, Tnfsf8, Vav2 (PMID 16467112)

Fenretinide results in increased expression of protein:
- Sod2, Vdac1 (PMID 28973697)

Fenretinide results in decreased expression of protein:
- Alb (PMID 6226123)

Interactions in context:
- Fenretinide inhibits the reaction [TNF protein results in increased expression of ACP5 protein] (PMID 16230421)
- Fenretinide results in increased cleavage of and results in decreased activity of SP1 protein (PMID 9343396)

Effects on cell and tissue processes:
- Fenretinide results in increased apoptotic DNA fragmentation, in T-Lymphocytes, Cell Line, Tumor (PMID 9343396)
- Fenretinide results in increased apoptotic process, in T-Lymphocytes, Cell Line, Tumor (PMID 9343396)
- Fenretinide results in decreased cell population proliferation, in T-Lymphocytes, Cell Line, Tumor (PMID 9343396)
- Fenretinide results in decreased erythrocyte development, in Erythrocytes (PMID 28973697)
- Fenretinide results in decreased erythrocyte differentiation, in Reticulocytes (PMID 28973697)
- Fenretinide results in decreased positive regulation of cell population proliferation, in Keratinocytes, Cell Line, Transformed (PMID 10748128)
- Fenretinide results in increased positive regulation of cellular response to hypoxia, in Adipose Tissue, White (PMID 28973697)
- Fenretinide results in increased positive regulation of endothelial cell proliferation, in Adipose Tissue, White, Endothelial Cells (PMID 28973697)
- Fenretinide results in increased positive regulation of endothelial cell proliferation, in Adipose Tissue, Brown, Endothelial Cells (PMID 28973697)
- Fenretinide results in increased positive regulation of macrophage activation, in Macrophages (PMID 28973697)
- Fenretinide results in increased positive regulation of retinoic acid receptor signaling pathway, in Embryo, Mammalian, Fibroblasts, Cell Line (PMID 26820057)
